Regulon: SO3277 regulon
Species: Shewanella woodyi ATCC 51908
Database: RegPrecise 3
Biological process: Multidrug resistance
Regulator family: TetR
Regulator locus tag: Swoo_1571
Regulog: SO3277 - Shewanellaceae
Regulator type: Transcription factor
Regulation mode: repressor
Size: 3 genes in 2 operons
Method: comparative genomics reconstruction; positions are relative to the first gene's start codon

Regulated operons:
Operon SO3277
  Sites: ACTAGACTGTCTAGTCTATT at -103 (score 6.7); ACTAGACTGTCCAGTCTAGT at -75 (score 7)
  SO3277 (Swoo_1571): Transcriptional regulator, TetR family
Operon SO3278-SO3279
  Sites: ACTAGACTGGACAGTCTAGT at -92 (score 7); AATAGACTAGACAGTCTAGT at -64 (score 6.7)
  SO3278 (Swoo_1570): RND family efflux transporter MFP subunit
  SO3279 (Swoo_1569): acriflavine/multidrug efflux protein, AcrB/AcrD/AcrF family
